EC 3.1.1.8: cholinesterase (BRENDA) (part 6 of 26)
Reaction: an acylcholine + H2O = choline + a carboxylate

Metals and ions:
- Ba2+ (activates); Gallus gallus [Saeed 1980]
- Ca2+ (activates 9fold at 0.5 mM with substrate O-ethyl-O-(4-nitrophenyl)-phenylphosphonothioate via a specific EF-hand calcium binding site, molecular modelling of Ca2+ binding to EF-hands, disruption by H2O2-mediated oxidation); Homo sapiens [Schallreuter 2007]
- Mg2+ (20 mM activates); Gallus gallus [Saeed 1980]
- Zn2+ (1-2 mM, 10% activation, inhibitory above); Homo sapiens [Mehrani 2004]

Activators (+):
- BChE activation kinetics, overview; Equus caballus [Chiou 2008]
- activation kinetics and modelling; Homo sapiens [Walsh 2007]
- at pH 5.5, phenylacetate exhibits no activatory effect within a broad concentration range (0.5-100 mM); Equus caballus [Rozengart 2010]
- cancer induces the enzyme; Homo sapiens [Massoulie 2008]
- enzyme HuBChE shows marked substrate activation with butyrylthiocholine, acetylthiocholine, and propionylthiocholine; Homo sapiens [Saxena 2018]
- enzyme PoBChE does not show substrate activation with acetylthiocholine, propionylthiocholine, and butyrylthiocholine; Sus scrofa [Saxena 2018]
- phenyl acetate does not produce activating effect at pH 5.5 in sufficiently wide substrate concentration ranges (0.5-100 mM); Equus caballus [Basova 2010]
- phenylacetate does not produce activating effect at pH 5.5 in sufficiently wide substrate concentration ranges (0.5-100 mM); Todarodes pacificus [Basova 2010]
- rat plasma BuChE is increased when pretreated with horse BuChE; Rattus norvegicus [Bajgar 2007]
- 2,4,6-trinitrotoluene (i.e. TNT, a nonessential activator); Equus caballus [Chiou 2008]
- 2,6-dichlorophenolindophenyl acetate (activating effect at acidic pH values); Equus caballus [Basova 2010]
- 2,6-dichlorophenolindophenyl acetate (exhibits an activatory effect at acid pH values); Equus caballus [Rozengart 2010]
- 2,6-dichlorophenolindophenylacetate (activating effect at acidic pH values); Todarodes pacificus [Basova 2010]
- 2-trimethylsilyl-ethyl-N-n-butylcarbamate (nonessential activator); Equus caballus [Chiou 2008]
- 2-trimethylsilyl-ethyl-N-n-butylcarbamate (substrate activation, essential activator of BChE, kinetics); Equus caballus [Chiou 2007]
- 3,3-dimethylbutyl-N-n-butylcarbamate (a nonessential activator); Equus caballus [Chiou 2008]
- 3,3-dimethylbutyl-N-n-butylcarbamate (substrate activation, essential activator of BChE, kinetics); Equus caballus [Chiou 2007]
- acetylthiocholine; Homo sapiens [Saxena 2018]
- Butyrylcholine (substrate activation, overview); Homo sapiens [Walsh 2007]
- butyrylthiocholine; Homo sapiens [Saxena 2018]
- citrate (20 mM, 140% activity); Gallus gallus [Saeed 1980]
- homocysteine thiolactone (non-substrate activation); Homo sapiens [Walsh 2007]
- indophenyl acetate (activating effect at acidic pH values); Equus caballus [Basova 2010]
- indophenyl acetate (exhibits an activatory effect at acid pH values); Equus caballus [Rozengart 2010]
- indophenylacetate (activating effect at acidic pH values); Todarodes pacificus [Basova 2010]
- propionylthiocholine; Homo sapiens [Saxena 2018]

Inhibitors (-):
- 76% inhibition by a furanocoumarin mixture obtained from Heracleum crenatifolium, no inhibition by rhapontin, rhein, 4-hydroxycoumarin, aloe-emodine, bergapten and iso-bergapten; Equus caballus [Orhan 2008b]
- PoBChE is sensitive to BChE-specific inhibitors, but shows only slight substrate inhibition; Sus scrofa [Saxena 2018]
- comparison of 50% inhibitory concentration for various inhibitors of EC 3.1.1.7 and EC 3.1.1.8; Homo sapiens [Luo 2005]
- comparison of reaction rates with human acetylcholinesterase EC 3.1.1.7 and butyrylcholinesterase EC 3.1.1.8 for several organophosphate inhibitors; Homo sapiens [Schopfer 2005]
- design, synthesis and evaluation of galanthamine derivatives as acetylcholinesterase inhibitors, overview; Rattus norvegicus [Jia 2008]
- design, synthesis and pharmacological evaluation of hybrid molecules out of quinazolinimines and lipoic acid lead to highly potent and selective butyrylcholinesterase inhibitors with antioxidant properties exhibiting competitive and reversible inhibition, overview; Mus musculus [Decker 2008]
- design, synthesis, and biological evaluation of multifunctional tacrine-curcumin hybrids as cholinesterase inhibitors with metal ions-chelating and neuroprotective properties, overview. The hybrid compounds show good cholinesterase inhibitory activity, some of the compounds exhibit different selectivity on acetylcholinesterase (EC 3.1.1.7) or butyrylcholinesterase due to the structural difference. Structure-activity relationships, molecular modelling, overview; Equus caballus [Liu 2017]
- design, synthesis, and evaluation of benzophenone derivatives as novel acetylcholinesterase inhibitors, structure-based drug design, overview; Homo sapiens [Belluti 2008]
- determination and analysis of the crystal structures of enzyme-bound ligands; Homo sapiens [Meirer 2016]
- docking study show that flavonoids bind to the BChE active site by forming multiple hydrogen bonds and pi-pi interactions; Homo sapiens [Katalinic 2010]
- donepezil is a specific AChE inhibitor; Homo sapiens [Yang 2017]
- enzyme BChE is not inhibited by high concentrations of substrate; Bos taurus [Ferre 2018]
- enzyme is inhibited by quaternary ammonium salts. The effect is influenced by the size of the quaternary ammonium ion; Pseudomonas aeruginosa [Nagasawa 1976]
- enzyme variants usual, fluoride resistant, and atypical differ in rates of inhibition by the charged organophosphates and carbamates; Homo sapiens [Reiner 1995]
- enzyme-inhibitor binding structure from the crystal structure analysis, molecular docking and modelling, overview. No inhibition by sesquiterpene lactone lipidiol from extract of Volutaria abyssinica; Homo sapiens [Elsebai 2018]
- evaluation of a combination of both anticholinesterase and beta-amyloid anti-aggregation activities in one molecule, and therapeutic potential in vivo. Design and synthesis of 28 compounds as derivatives of donepezil that contain the N-benzylpiperidine moiety combined with the phthalimide or indole moieties. No or poor inhibition by 2-[5-[(1-benzylpiperidin-4-yl)amino]pentyl]-1H-isoindole-1,3(2H)-dione; Equus caballus [Wieckowska 2015]
- evaluation of the potential of six dihydroxanthyletin-type coumarins, isolated from Angelica decursiva, to inhibit acetylcholinesterase (AChE, EC 3.1.1.7), butyrylcholinesterase (BChE), and beta-site amyloid precursor protein cleaving enzyme 1 (BACE1, EC 3.4.23.46), overview; Equus caballus [Ali 2018]
- ferrocene-based anilides: synthesis, structural characterization and inhibition of butyrylcholinesterase, overview. Ferrocene derivatives with the conformation of meta amide substituents engage in intermolecular H-bonding, which stabilizes the meta derivatives over their para analogues. The H-bonding takes place when the conformation of the ferrocene changes by rotation around the C-N bond, favoring interactions between two molecules in adjacent layers in the solid state. Limited effects of the H-bonding in the presence and absence of water in the active site of butyrylcholinesterase, supporting the importance of hydrophobicity for inhibitors of the enzyme. Molecular docking; Homo sapiens [Altaf 2018]
- in vitro sensitivity of cholinesterases from gilthead seabream (Sparus aurata) to organophosphate pesticides, overview. Muscle BChE is found to be several orders of magnitude (from 2 to 4) more sensitive than brain and muscle acetylcholinesterase (AChE, EC 3.1.1.7) inhibition by dichlorvos and omethoate. Enzyme BChE does not show excess substrate inhibition; Sparus aurata [Albendin 2017]
- in-vitro evaluation and in-silico studies on amide derivatives of N-phthaloylglycine as butyrylcholinesterase (BChE) inhibitors. The compounds dock into the binding pocket of butyrylcholinesterase enzyme showing interactive amino acid residues of the binding gorge, docking study, overview; Equus caballus [Begum 2018]
- inhibition of ChE is not lethal; Biomphalaria glabrata, Lumbriculus variegatus [Kristoff 2006]
- inhibition of DjChE activity by exposing animals to either an organophosphorus pesticides (e.g. diazinon) or carbamates (e.g. physostigmine). At high doses, organophosphorus pesticides are lethal to both insects and humans due to inhibition of AChE and subsequent cholinergic toxicity; Dugesia japonica [Hagstrom 2018]
- inhibitor molecular mechanics calculations, general mechanism of pseudoirreversible cholinesterase inhibition by carbamates. Enzyme deactivation is initiated by nucleophilic attack of the catalytic triad serine oxygen on the carbonyl group of the carbamate, structure-activity relationships of wild-type and mutant enzymes, overview; Homo sapiens [Darvesh 2008]
- inhibitor structure-activity relationships, simulation of pseudo-irreversible BuChE covalent inhibitors, overview; Homo sapiens [Rizzo 2009]
- kinetics and molecular docking studies of loganin, morroniside, and 7-O-galloyl-D-sedoheptulose derived from Cornus officinalis fruits (Corni fructus) as cholinesterase and beta-secretase 1 inhibitors, overview; Homo sapiens [Bhakta 2016]
- mo product inhibition with aryl acetylamides; Homo sapiens [Masson 2007]
- modeling, stability, and binding structure of isosorbide-2-carbamate ester inhibitors, overview; Homo sapiens [Carolan 2008]
- molecular docking analysis of inhibitors, overview; Equus caballus [Al-Aboudi 2008]
- molecular docking, modelling, overview; Equus caballus [Ali 2017]
- no inhibition by chlorpyrifos; Valvata piscinalis [Gagnaire 2008]
- no inhibition by gamma-terpinene, 4-allyl anisole, cumol, trans-anethole, camphene, iso-borneol, l-bornyl acetate, and 2-heptanol; Equus caballus [Orhan 2008c]
- no inhibition by iso-OMPA; Eisenia andrei [Caselli 2006b]
- no inhibition of BChE by caffeic, gallic, and quinic acids, and biochanin A, apigenin, kaempferol-3-O-galactoside, and diosmin; Homo sapiens [Orhan 2008a]
- no substrate inhibition up to 50 mM butyrylthiocholine iodide; Gallotia galloti [Sanchez-Hernandez 2002]
- not inhibited by 1 mM tetraisopropyl diphosphoramide; Palaemon serratus [Frasco 2010]
- not inhibited by 3-methoxy-5,8,9,13b-tetrahydro-6H-isoquino-[1,2-a]isoquinoline and 3-methoxy-7-methyl-5,6,7,8,9,14-hexahydrodibenzo[d,g]azecine; Equus caballus [Schulze 2010]
- not inhibited by propionylthiocholine and acetyl-beta-metylthiocholine; Lumbriculus variegatus [Chuiko 2011]
- not inhibited by tetraisopropyl diphosphoramide; Anguilla anguilla [Valbonesi 2011]
- not inhibitory: acetaminophen, chlordiazepoxide, chlorpromazine, desipramine, doxepin, imipramine, methamphetamine, nortryptiline, phenobarbital, phenytoin, procainamide, salicylic acid, theophyline, valproic acid; Homo sapiens [Bailey 2005]
- organophosphate and N-methyl-carbamate insecticides inhibit enzyme activity; Homo sapiens [Hofmann 2009]
- organophosphoric enzyme inhibitors and inhibition potencies, comparison to the human enzyme from plasma, overview. The sensitivity of ChE to the siloxane reversible inhibitors is lower in Todarodes pacificus and much lower in commander squid Berryteuthis magister compared to mammals. Substrate-inhibitor binding analysis of homogeneity of visual ganglion activity in individuals, reversible onium ChE inhibitors reveal an inverse relationship; Berryteuthis magister, Todarodes pacificus [Rozengart 2017]
- ortho electron domating substitutents of the inhibitors accelerate inhibition of enzyme by ortho polar effects; Equus caballus [Lin 2005]
- potency and mechanism of diverse enzyme inhibitors, corydaline and ribalinine, isolated from Skimmia laureola, are specific for acetylcholinesterase, overview; Equus caballus [Loizzo 2008]
- pyridinium oximes with ortho-positioned chlorine moiety provide efficient reactivation of human acetylcholinesterase inhibited by several nerve agents, overview. The most potent is the dichlorinated analogue of oxime 1-(4-hydroxyiminomethylpyridinium)-4-(4-carbamoylpyridinium)propane with significantly improved ability to reactivate the conjugated enzyme due to improved binding affinity and molecular recognition. Among the standard oximes, trimedoxime (TMB-4) is the superior reactivator of tabun-inhibited acetylcholinesterase (AChE, EC 3.1.1.7), but it is also the most toxic, which prevents its use in therapy, while asoxime (HI-6) has no reactivation potency (below 20%). Reversible inhibition of recombinant human AChE and purified human plasma butyrylcholinesterase with oximes. The parent compounds and the commercial standards pralidoxime and asoxime are predicted to have minimal CNS penetrability. 1-(4-Hydroxyiminomethylpyridinium)-4-(4-carbamoylpyridinium)propane, 1-(4-hydroxyiminomethylpyridinium)-4-(4-carbamoylpyridinium)butane, and (E)-1-(4-carbamoylpyridinium)-4-(4-hydroxyiminomethylpyridinium)but-2-ene oximes show low cytotoxic potential in different cell lines, fibroblasts and hepatic, kidney, blood, and ovary cells; Homo sapiens [Zorbaz 2018]
- selectivity and inhibitory potency of isaindigotone derivatives for inhibition of BuChE; Equus caballus [Pan 2008]
- selectivity of inhibition of different cholinesterase activities in different tissues, in vitro effects of environmental contaminants, overview; Pecten jacobaeus [Stefano 2008]
- some inhibitors fullfill the competitive inhibition model with irreversible reaction between enzyme and inhibitor, but e.g. not galantamin; Equus caballus [Zdrazilova 2006]
- specificity of diverse reversible sulfonium inhibitors, overview; Berryteuthis magister, Equus caballus [Rozengart 2007]
- structure-activity relationships, kinetics and molecular docking studies of 1-butanoyl-3-arylthiourea derivatives, overview; Homo sapiens [Larik 2018]
- structure-activity studies of debromoflustramine B analogues as selective BChE inhibitors, molecular modeling, overview; Homo sapiens [Rivera-Becerril 2008]
- structure-based drug discovery approach is used to develop potent, selective, and reversible human butyrylcholinesterase (BChE) inhibitors, crystal structure-based inhibitor optimization. Synthesis of class VIII Inhibitors. Competitive single-step inhibition mechanism with slow association. In vitro permeability assay with Caco-2 cells; Homo sapiens [Kosak 2018]
- substrate inhibition with formylthiocholine does not occur; Equus caballus [Fogle 2016]
- synthesis, biochemical evaluation, and molecular modeling studies of aryl and arylalkyl di-n-butyl phosphates, effective butyrylcholinesterase inhibitors, overview. Analysis of enzyme binding structure, structure-function analysis, modeling; Equus caballus [Nakayama 2017]
- synthesis, crystal structure determination, biological screening, and docking studies of N1-substituted derivatives of 2,3-dihydroquinazolin-4(1H)-one as inhibitors of cholinesterases, structure-activity relationships, overview; Equus caballus [Sultana 2017]
- the engineered recombinant BChE mutant A328W/Y332A displays increased affinity to the organophosphate pesticides paraoxon and malaoxon compared to the wild-type enzyme, overview; Homo sapiens [Geyer 2008]
- the inhibition of cholinesterases (ChEs) by carbamates includes a carbamylation (inhibition) step, in which the drug transfers its carbamate moiety to the active site of the enzyme and a decarbamylation (activity recovery) step, in which the carbamyl group is hydrolyzed from the enzyme. The carbamylation and decarbamylation kinetics decide the extent and the duration of the inhibition, thus the full characterization of candidate carbamate inhibitors requires the measurement of the kinetic constants describing both steps. By the analysis of the area under the inhibition-time curve of cholinesterases inhibited by carbamates it is possible to calculate the decarbamylation rate constant from the same data traditionally used to characterize only the carbamylation kinetics, therefore it is possible to obtain a full characterization of the inhibition with a single set of experiments, method validation, a simple and useful approach to reduce the time required for the characterization of carbamate inhibitors, overview; Canis lupus familiaris, Homo sapiens [Xiao 2017]
- the quaternary pyridinium aldoximes, pralidoxime (2-PAM) and a lead zwitterionic oxime (RS194B), are both able to reactivate DjChE ATCh hydrolyzing activity at concentrations of 4 mM. Also NaF can reactivate DjChE activity, and the rate of reactivation shows a linear dependence on fluoride concentration. Reactivation of DjChE is significantly more rapid with 10 mM NaF than with 4 mM 2-PAM; Dugesia japonica [Hagstrom 2017]
- (+)-7-deoxy-O6-buxafurandiene (isolated from Buxus hyrcana); Equus caballus [Loizzo 2008]
- (+)-benzoylbuxidienine (isolated from Buxus hyrcana); Equus caballus [Loizzo 2008]
- (+)-buxapapillinine (isolated from Buxus hyrcana); Equus caballus [Loizzo 2008]
- (+)-buxaquamarine (isolated from Buxus hyrcana); Equus caballus [Loizzo 2008]
- (+)-cocaine; Homo sapiens [Zhan 2003]
- (+)-debromoflustramine B; Homo sapiens [Rivera-Becerril 2008]
- (+)-irehine (isolated from Buxus hyrcana); Equus caballus [Loizzo 2008]
- (+)-limonene (identified compound of Pimpinella anisodes, IC50: 456.2 microgram/ml); Equus caballus [Menichini 2009]
- (+)-O6-buxafurandiene (isolated from Buxus hyrcana); Equus caballus [Loizzo 2008]
- (+)-sabinene (identified compound of Pimpinella anisodes, IC50: 218.6 microgram/ml); Equus caballus [Menichini 2009]
- (+/-)-6-bromo-N-((1-(2,3-dihydro-1H-inden-2-yl)-piperidin-3-yl)methyl)-N-(2-methoxyethyl)-2-naphthamide; Homo sapiens [Kosak 2018]
- (+/-)-N-((1-(2,3-dihydro-1H-inden-2-yl)piperidin-3-yl)methyl)-1-naphthamide; Homo sapiens [Kosak 2018]
- (+/-)-N-((1-(2,3-dihydro-1H-inden-2-yl)piperidin-3-yl)methyl)-N-(2-(dimethylamino)ethyl)-2-naphthamide (inhibition of BChE in rat brain slices, low cytotoxicity, favorable in vitro pharmacokinetics, and proven penetration into the brain. The brain-to-blood plasma ratio of (+/-)-N-((1-(2,3-dihydro-1H-inden-2-yl)piperidin-3-yl)methyl)-N-(2-(dimethylamino)ethyl)-2-naphthamide is 1.47); Rattus norvegicus [Kosak 2018]
- (+/-)-N-((1-(2,3-dihydro-1H-inden-2-yl)piperidin-3-yl)methyl)-N-(2-(dimethylamino)ethyl)-2-naphthamide (the inhibitor is highly selective for BChE versus acetylcholinesterase, AChE, and shows selective reversible huBChE inhibition in the picomolar concentration range. Enzyme-binding crystal structure determination and analysis, overview. The compound has a picomolar inhibition constant versus BChE due to strong cation-Pi interactions, as revealed by the solved crystal structure of its complex with human BChE. Additionally, the inhibitor inhibits BChE ex vivo and is noncytotoxic. In vitro pharmacokinetic experiments show that (+/-)-N-((1-(2,3-dihydro-1H-inden-2-yl)piperidin-3-yl)methyl)-N-(2-(dimethylamino)ethyl)-2-naphthamide is highly protein-bound, highly permeable, and metabolically stable. (+/-)-N-((1-(2,3-dihydro-1H-inden-2-yl)piperidin-3-yl)methyl)-N-(2-(dimethylamino)ethyl)-2-naphthamide crosses the blood-brain barrier and improves memory, cognitive functions, and learning abilities of mice in a scopolamine model of dementia. (+/-)-N-((1-(2,3-dihydro-1H-inden-2-yl)piperidin-3-yl)methyl)-N-(2-(dimethylamino)ethyl)-2-naphthamide is thus a promising advanced lead compound for the development of drugs for alleviating symptoms of cholinergic hypofunction in patients with advanced Alzheimer's disease); Homo sapiens [Kosak 2018]
- (+/-)-N-((1-(2,3-dihydro-1H-inden-2-yl)piperidin-3-yl)methyl)-N-(3-methoxypropyl)-2-naphthamide; Homo sapiens [Kosak 2018]
- (+/-)-N-((1-(benzo[d]thiazol-2-ylmethyl)piperidin-3-yl)methyl)-2-naphthamide; Homo sapiens [Kosak 2018]
- (+/-)-N-((1-benzylpiperidin-3-yl)methyl)-2-naphthamide; Homo sapiens [Kosak 2018]
- (+/-)-N-((1-benzylpiperidin-3-yl)methyl)-N-(2-methoxyethyl)-2-naphthamide; Homo sapiens [Kosak 2018]
- (-)-10,10-dimethylhuperzine A; Equus caballus [Loizzo 2008]
- (-)-3-O-acetyl-spectaline (isolated from flowers of Senna spectabilis); Equus caballus [Loizzo 2008]
- (-)-Carvone (62.4% inhibition at 1 mM); Equus caballus [Orhan 2008c]
- (-)-cocaine; Homo sapiens [Zhan 2003]
- (-)-debromoflustramine B; Homo sapiens [Rivera-Becerril 2008]
- (-)-galanthamine (isolated from Galanthus woronowii); Equus caballus [Loizzo 2008]
- (-)-huperzine A; Homo sapiens, Sus scrofa [Saxena 2018]

References:
[Reiner 1995] Reiner, E.; Simeon-Rudolf, V.; Skrinjaric-Spoljar, M. Catalytic properties and distribution profiles of paraoxonase and cholinesterase phenotypes in human sera (1995), Toxicol. Lett., 82/83, 447-452.
[Nagasawa 1976] Nagasawa, T.; Sugisaki, H.; Tani, Y.; Ogata, K. Purification and characterization of butyrylcholine-hydrolyzing enzyme from Pseudomonas polycolor (1976), Biochim. Biophys. Acta, 429, 817-827.
[Saeed 1980] Saeed, A.; De Boeck, St.; Debruyne, I.; Wouters, J.; Stockx, J. Hen's egg yolk cholinesterase (1980), Biochim. Biophys. Acta, 614, 389-399.
[Sanchez-Hernandez 2002] Sanchez-Hernandez, J.C.; Sanchez, B.M. Lizard cholinesterases as biomarkers of pesticide exposure: Enzymological characterization (2002), Environ. Toxicol. Chem., 21, 2319-2325.
[Zhan 2003] Zhan, C.G.; Zheng, F.; Landry, D.W. Fundamental reaction mechanism for cocaine hydrolysis in human butyrylcholinesterase (2003), J. Am. Chem. Soc., 125, 2462-2474.
[Bailey 2005] Bailey, D.N.; Briggs, J.R. Studies of the inhibition of serum pseudocholinesterase activity in vitro by commonly used drugs (2005), Am. J. Clin. Pathol., 124, 226-228.
[Lin 2005] Lin, G.; Lee, Y.R.; Liu, Y.C.; Wu, Y.G. Ortho effects for inhibition mechanisms of butyrylcholinesterase by o-substituted phenyl N-butyl carbamates and comparison with acetylcholinesterase, cholesterol esterase, and lipase (2005), Chem. Res. Toxicol., 18, 1124-1131.
[Schopfer 2005] Schopfer, L.M.; Voelker, T.; Bartels, C.F.; Thompson, C.M.; Lockridge, O. Reaction kinetics of biotinylated organophosphorus toxicant, FP-biotin, with human acetylcholinesterase and human butyrylcholinesterase (2005), Chem. Res. Toxicol., 18, 747-754.
[Luo 2005] Luo, W.; Yu, Q.s.; Zhan, M.; Parrish, D.; Deschamps, J.R.; Kulkarni, S.S.; Holloway, H.W.; Alley, G.M.; Lahiri, D.K.; Brossi, A.; Greig, N.H. Novel anticholinesterases based on the molecular skeletons of furobenzofuran and methanobenzodioxepine (2005), J. Med. Chem., 48, 986-994.
[Mehrani 2004] Mehrani, H. Simplified procedures for purification and stabilization of human plasma butyrylcholinesterase (2004), Proc. Biochem., 39, 877-882.
[Schallreuter 2007] Schallreuter, K.U.; Gibbons, N.C.; Elwary, S.M.; Parkin, S.M.; Wood, J.M. Calcium-activated butyrylcholinesterase in human skin protects acetylcholinesterase against suicide inhibition by neurotoxic organophosphates (2007), Biochem. Biophys. Res. Commun., 355, 1069-1074.
[Walsh 2007] Walsh, R.; Martin, E.; Darvesh, S. A versatile equation to describe reversible enzyme inhibition and activation kinetics: modeling beta-galactosidase and butyrylcholinesterase (2007), Biochim. Biophys. Acta, 1770, 733-746.
[Masson 2007] Masson, P.; Froment, M.; Gillon, E.; Nachon, F.; Darvesh, S.; Schopfer, L.M. Kinetic analysis of butyrylcholinesterase-catalyzed hydrolysis of acetanilides (2007), Biochim. Biophys. Acta, 1774, 1139-1147.
[Gagnaire 2008] Gagnaire, B.; Geffard, O.; Xuereb, B.; Margoum, C.; Garric, J. Cholinesterase activities as potential biomarkers: Characterization in two freshwater snails, Potamopyrgus antipodarum (Mollusca, Hydrobiidae, Smith 1889) and Valvata piscinalis (Mollusca, Valvatidae, Mueller 1774) (2008), Chemosphere, 71, 553-560.
[Caselli 2006b] Caselli, F.; Gastaldi, L.; Gambi, N.; Fabbri, E. In vitro characterization of cholinesterases in the earthworm Eisenia andrei (2006), Comp. Biochem. Physiol. C, 143C, 416-421.
[Bajgar 2007] Bajgar, J.; Bartosova, L.; Kuca, K.; Jun, D.; Fusek, J. Changes of cholinesterase activities in the rat blood and brain after sarin intoxication pretreated with butyrylcholinesterase (2007), Drug Chem. Toxicol., 30, 351-359.
[Chiou 2007] Chiou, S.Y.; Wu, Y.G.; Lin, Y.F.; Lin, L.Y.; Lin, G. Substrate activation of butyrylcholinesterase and substrate inhibition of acetylcholinesterase by 3,3-dimethylbutyl-N-n-butylcarbamate and 2-trimethylsilyl-ethyl-N-n-butylcarbamate (2007), J. Biochem. Mol. Toxicol., 21, 24-31.
[Rozengart 2007] Rozengart, E.V.; Basova, N.E.; Suvorov, A.A. How thionphosphonates inhibit activity of different cholinesterases (2007), J. Evol. Biochem. Physiol., 43, 164-173.
[Stefano 2008] Stefano, B.; Ilaria, C.; Silvano, F. Cholinesterase activities in the scallop Pecten jacobaeus: characterization and effects of exposure to aquatic contaminants (2008), Sci. Total Environ., 392, 99-109.
[Kristoff 2006] Kristoff, G.; Guerrero, N.V.; de DAngelo, A.M.; Cochon, A.C. Inhibition of cholinesterase activity by azinphos-methyl in two freshwater invertebrates: Biomphalaria glabrata and Lumbriculus variegatus (2006), Toxicology, 222, 185-194.
[Zdrazilova 2006] Zdrazilova, P.; Stepankova, S.; Komersova, A.; Vranova, M.; Komers, K.; Cegan, A. Kinetics of 13 new cholinesterase inhibitors (2006), Z. Naturforsch. C, 61, 611-617.
[Chiou 2008] Chiou, S.Y.; Wu, Y.G.; Lin, G. Activation mechanisms of butyrylcholinesterase by 2,4,6-trinitrotoluene, 3,3-dimethylbutyl-N-n-butylcarbamate, and 2-trimethylsilyl-ethyl-N-n-butylcarbamate (2008), Appl. Biochem. Biotechnol., 150, 337-344.
[Decker 2008] Decker, M.; Kraus, B.; Heilmann, J. Design, synthesis and pharmacological evaluation of hybrid molecules out of quinazolinimines and lipoic acid lead to highly potent and selective butyrylcholinesterase inhibitors with antioxidant properties (2008), Bioorg. Med. Chem., 16, 4252-4261.
[Pan 2008] Pan, L.; Tan, J.H.; Hou, J.Q.; Huang, S.L.; Gu, L.Q.; Huang, Z.S. Design, synthesis and evaluation of isaindigotone derivatives as acetylcholinesterase and butyrylcholinesterase inhibitors (2008), Bioorg. Med. Chem. Lett., 18, 3790-3793.
[Massoulie 2008] Massoulie, J.; Perrier, N.; Noureddine, H.; Liang, D.; Bon, S. Old and new questions about cholinesterases (2008), Chem. Biol. Interact., 175, 30-44.
[Geyer 2008] Geyer, B.C.; Woods, R.R.; Mor, T.S. Increased organophosphate scavenging in a butyrylcholinesterase mutant (2008), Chem. Biol. Interact., 175, 376-379.
[Rizzo 2009] Rizzo, S.; Cavalli, A.; Ceccarini, L.; Bartolini, M.; Belluti, F.; Bisi, A.; Andrisano, V.; Recanatini, M.; Rampa, A. Structure-activity relationships and binding mode in the human acetylcholinesterase active site of pseudo-irreversible inhibitors related to xanthostigmine (2009), ChemMedChem, 4, 670-679.
[Loizzo 2008] Loizzo, M.R.; Tundis, R.; Menichini, F.; Menichini, F. Natural products and their derivatives as cholinesterase inhibitors in the treatment of neurodegenerative disorders: an update (2008), Curr. Med. Chem., 15, 1209-1228.
[Belluti 2008] Belluti, F.; Piazzi, L.; Bisi, A.; Gobbi, S.; Bartolini, M.; Cavalli, A.; Valenti, P.; Rampa, A. Design, synthesis, and evaluation of benzophenone derivatives as novel acetylcholinesterase inhibitors (2008), Eur. J. Med. Chem., 44, 1341-1348.
[Jia 2008] Jia, P.; Sheng, R.; Zhang, J.; Fang, L.; He, Q.; Yang, B.; Hu, Y. Design, synthesis and evaluation of galanthamine derivatives as acetylcholinesterase inhibitors (2008), Eur. J. Med. Chem., 44, 772-784.
[Al-Aboudi 2008] Al-Aboudi, A.; Odeh, H.; Khalid, A.; Naz, Q.; Choudhary, M.I. Butyrylcholinesterase inhibitory activity of testosterone and some of its metabolites (2008), J. Enzyme Inhib. Med. Chem., 24, 553-558.
[Darvesh 2008] Darvesh, S.; Darvesh, K.V.; McDonald, R.S.; Mataija, D.; Walsh, R.; Mothana, S.; Lockridge, O.; Martin, E. Carbamates with differential mechanism of inhibition toward acetylcholinesterase and butyrylcholinesterase (2008), J. Med. Chem., 51, 4200-4212.
[Rivera-Becerril 2008] Rivera-Becerril, E.; Joseph-Nathan, P.; Perez-Alvarez, V.M.; Morales-Rios, M.S. Synthesis and biological evaluation of (-)- and (+)-debromoflustramine B and its analogues as selective butyrylcholinesterase inhibitors (2008), J. Med. Chem., 51, 5271-5284.
[Carolan 2008] Carolan, C.G.; Dillon, G.P.; Gaynor, J.M.; Reidy, S.; Ryder, S.A.; Khan, D.; Marquez, J.F.; Gilmer, J.F. Isosorbide-2-carbamate esters: potent and selective butyrylcholinesterase inhibitors (2008), J. Med. Chem., 51, 6400-6409.
[Orhan 2008a] Orhan, I.; Kartal, M.; Tosun, F.; Sener, B. Screening of various phenolic acids and flavonoid derivatives for their anticholinesterase potential (2008), Z. Naturforsch. C, 62, 829-832.
[Orhan 2008b] Orhan, I.; Tosun, F.; Sener, B. Coumarin, anthroquinone and stilbene derivatives with anticholinesterase activity (2008), Z. Naturforsch. C, 63, 366-370.
[Orhan 2008c] Orhan, I.; Kartal, M.; Kan, Y.; Sener, B. Activity of essential oils and individual components against acetyl- and butyrylcholinesterase (2008), Z. Naturforsch. C, 63, 547-553.
[Hofmann 2009] Hofmann, J.; Keifer, M.; Furlong, C.; De Roos, A.; Farin, F.; Fenske, R.; van Belle, G.; Checkoway, H. Serum cholinesterase inhibition in relation to paraoxonase-1 (PON1) status among organophosphate-Exposed agricultural pesticide handlers (2009), Environ. Health Perspect., 117, 1402-1408.
[Katalinic 2010] Katalinic, M.; Rusak, G.; Domacinovic Barovic, J.; Sinko, G.; Jelic, D.; Antolovic, R.; Kovarik, Z. Structural aspects of flavonoids as inhibitors of human butyrylcholinesterase (2010), Eur. J. Med. Chem., 45, 186-192.
[Menichini 2009] Menichini, F.; Tundis, R.; Loizzo, M.; Bonesi, M.; Marrelli, M.; Statti, G.; Menichini, F.; Conforti, F. Acetylcholinesterase and butyrylcholinesterase inhibition of ethanolic extract and monoterpenes from Pimpinella anisoides V Brig. (Apiaceae) (2009), Fitoterapia, 80, 297-300.
[Chuiko 2011] Chuiko, G.; Lapkina, L.; Podgornaya, V. Substrate-inhibitory analysis of the cholinesterase in the freshwater oligochaete Lumbriculus variegatus (O.F. Mueller, 1773; Lumbriculidae, Oligochaeta) (2011), Biochem. Syst. Ecol., 39, 169-174.
[Frasco 2010] Frasco, M.F.; Erzen, I.; Stojan, J.; Guilhermino, L. Localization and properties of cholinesterases in the common prawn (Palaemon serratus): A kinetic-histochemical study (2010), Biol. Bull., 218, 1-5.
[Schulze 2010] Schulze, M.; Siol, O.; Decker, M.; Lehmann, J. Bivalent 5,8,9,13b-tetrahydro-6H-isoquino[1,2-a]isoquinolines and -isoquinolinium salts: Novel heterocyclic templates for butyrylcholinesterase inhibitors (2010), Bioorg. Med. Chem. Lett., 20, 2946-2949.
[Valbonesi 2011] Valbonesi, P.; Brunelli, F.; Mattioli, M.; Rossi, T.; Fabbri, E. Cholinesterase activities and sensitivity to pesticides in different tissues of silver European eel, Anguilla anguilla (2011), Comp. Biochem. Physiol. C, 154, 353-359.
[Rozengart 2010] Rozengart, E.; Basova, N. Activatory effect of substrates on the cholinesterase catalysis (2010), Dokl. Biochem. Biophys., 430, 7-10.
[Basova 2010] Basova, N.; Rozengart, E. How various substrates activate the process of enzymatic hydrolysis by different cholinesterases (2010), J. Evol. Biochem. Physiol., 46, 580-584.
[Meirer 2016] Meirer, K.; Glatzel, D.; Kretschmer, S.; Wittmann, S.K.; Hartmann, M.; Bloecher, R.; Angioni, C.; Geisslinger, G.; Steinhilber, D.; Hofmann, B.; Fuerst, R.; Proschak, E. Design, synthesis and cellular characterization of a dual inhibitor of 5-lipoxygenase and soluble epoxide hydrolase (2016), Molecules, 22, 45.
[Saxena 2018] Saxena, A.; Belinskaya, T.; Schopfer, L.M.; Lockridge, O. Characterization of butyrylcholinesterase from porcine milk (2018), Arch. Biochem. Biophys., 652, 38-49 .
[Bhakta 2016] Bhakta, H.K.; Park, C.H.; Yokozawa, T.; Min, B.S.; Jung, H.A.; Choi, J.S. Kinetics and molecular docking studies of loganin, morroniside and 7-O-galloyl-D-sedoheptulose derived from Corni fructus as cholinesterase and beta-secretase 1 inhibitors (2016), Arch. Pharm. Res., 39, 794-805 .
[Ali 2018] Ali, M.Y.; Seong, S.H.; Jung, H.A.; Jannat, S.; Choi, J.S. Kinetics and molecular docking of dihydroxanthyletin-type coumarins from Angelica decursiva that inhibit cholinesterase and BACE1 (2018), Arch. Pharm. Res., 41, 753-764 .
[Hagstrom 2017] Hagstrom, D.; Hirokawa, H.; Zhang, L.; Radic, Z.; Taylor, P.; Collins, E.S. Planarian cholinesterase in vitro characterization of an evolutionarily ancient enzyme to study organophosphorus pesticide toxicity and reactivation (2017), Arch. Toxicol., 91, 2837-2847 .
[Hagstrom 2018] Hagstrom, D.; Zhang, S.; Ho, A.; Tsai, E.S.; Radic, Z.; Jahromi, A.; Kaj, K.J.; He, Y.; Taylor, P.; Collins, E.S. Planarian cholinesterase molecular and functional characterization of an evolutionarily ancient enzyme to study organophosphorus pesticide toxicity (2018), Arch. Toxicol., 92, 1161-1176 .
[Fogle 2016] Fogle, E.J.; Marlier, J.F.; Stillman, A.; Gao, X.; Rao, Y.; Robins, L.I. An investigation into the butyrylcholinesterase-catalyzed hydrolysis of formylthiocholine using heavy atom kinetic isotope effects (2016), Bioorg. Chem., 65, 57-60 .
[Sultana 2017] Sultana, N.; Sarfraz, M.; Tanoli, S.T.; Akram, M.S.; Sadiq, A.; Rashid, U.; Tariq, M.I. Synthesis, crystal structure determination, biological screening and docking studies of N1-substituted derivatives of 2,3-dihydroquinazolin-4(1H)-one as inhibitors of cholinesterases (2017), Bioorg. Chem., 72, 256-267 .
[Wieckowska 2015] Wieckowska, A.; Wieckowski, K.; Bajda, M.; Brus, B.; Salat, K.; Czerwinska, P.; Gobec, S.; Filipek, B.; Malawska, B. Synthesis of new N-benzylpiperidine derivatives as cholinesterase inhibitors with beta-amyloid anti-aggregation properties and beneficial effects on memory in vivo (2015), Bioorg. Med. Chem., 23, 2445-2457 .
[Liu 2017] Liu, Z.; Fang, L.; Zhang, H.; Gou, S.; Chen, L. Design, synthesis and biological evaluation of multifunctional tacrine-curcumin hybrids as new cholinesterase inhibitors with metal ions-chelating and neuroprotective property (2017), Bioorg. Med. Chem., 25, 2387-2398 .
[Nakayama 2017] Nakayama, K.; Schwans, J.P.; Sorin, E.J.; Tran, T.; Gonzalez, J.; Arteaga, E.; McCoy, S.; Alvarado, W. Synthesis, biochemical evaluation, and molecular modeling studies of aryl and arylalkyl di-n-butyl phosphates, effective butyrylcholinesterase inhibitors (2017), Bioorg. Med. Chem., 25, 3171-3181 .
[Yang 2017] Yang, S.H.; Sun, Q.; Xiong, H.; Liu, S.Y.; Moosavi, B.; Yang, W.C.; Yang, G.F. Discovery of a butyrylcholinesterase-specific probe via a structure-based design strategy (2017), Chem. Commun. (Camb.), 53, 3952-3955 .
[Begum 2018] Begum, S.; Nizami, S.S.; Mahmood, U.; Masood, S.; Iftikhar, S.; Saied, S. In-vitro evaluation and in-silico studies applied on newly synthesized amide derivatives of N-phthaloylglycine as butyrylcholinesterase (BChE) inhibitors (2018), Comput. Biol. Chem., 74, 212-217 .
[Altaf 2018] Altaf, A.A.; Hamayun, M.; Lal, B.; Tahir, M.N.; Holder, A.A.; Badshah, A.; Crans, D.C. Ferrocene-based anilides synthesis, structural characterization and inhibition of butyrylcholinesterase (2018), Dalton Trans., 47, 11769-11781 .
[Albendin 2017] Albendin, G.; Arellano, J.M.; Manuel-Vez, M.P.; Sarasquete, C.; Arufe, M.I. Characterization and in vitro sensitivity of cholinesterases of gilthead seabream (Sparus aurata) to organophosphate pesticides (2017), Fish Physiol. Biochem., 43, 455-464 .
[Larik 2018] Larik, F.A.; Shah, M.S.; Saeed, A.; Shah, H.S.; Channar, P.A.; Bolte, M.; Iqbal, J. New cholinesterase inhibitors for Alzheimers disease structure activity relationship, kinetics and molecular docking studies of 1-butanoyl-3-arylthiourea derivatives (2018), Int. J. Biol. Macromol., 116, 144-150 .
[Ferre 2018] Ferre, D.M.; Lentini, V.R.; Romano, R.R.; Luduena, H.R.; Jotallan, P.J.; Gorla, N.B.M. Reference values for acetyl and butyrylcholinesterases in cattle under actual management conditions, hepatic and renal function by application of chlorpyrifos (2018), J. Environ. Sci. Health B, 53, 191-198 .
[Rozengart 2017] Rozengart, E.; Yagodina, O.; Basova, N.; Saakov, V. Substrate-inhibitor specificity of cholinesterase and monoamine oxydase from optic ganglia of the pacific squid Todarodes pacificus and commander squid Berryteuthis magister (2017), J. Evol. Biochem. Physiol., 53, 111-122 .
[Zorbaz 2018] Zorbaz, T.; Malinak, D.; Marakovic, N.; Macek Hrvat, N.; Zandona, A.; Novotny, M.; Skarka, A.; Andrys, R.; Benkova, M.; Soukup, O.; Katalinic, M.; Kuca, K.; Kovarik, Z.; Musilek, K. Pyridinium oximes with ortho-positioned chlorine moiety exhibit improved physicochemical properties and efficient reactivation of human acetylcholinesterase inhibited by several nerve agents (2018), J. Med. Chem., 61, 10753-10766 .
[Kosak 2018] Kosak, U.; Brus, B.; Knez, D.; Zakelj, S.; Trontelj, J.; Pislar, A.; Sink, R.; Jukic, M.; Zivin, M.; Podkowa, A.; Nachon, F.; Brazzolotto, X.; Stojan, J.; Kos, J.; Coquelle, N.; Salat, K.; Colletier, J.P.; Gobec, S. The magic of crystal structure-based inhibitor optimization development of a butyrylcholinesterase inhibitor with picomolar affinity and in vivo activity (2018), J. Med. Chem., 61, 119-139 .
[Xiao 2017] Xiao, Q.; Zhou, H.; Wei, H.; Du, H.; Tan, W.; Zhan, Y.; Pistolozzi, M. A new method to characterize the kinetics of cholinesterases inhibited by carbamates (2017), J. Pharm. Biomed. Anal., 144, 175-182 .
[Ali 2017] Ali, M.Y.; Seong, S.H.; Reddy, M.R.; Seo, S.Y.; Choi, J.S.; Jung, H.A. Kinetics and molecular docking studies of 6-formyl umbelliferone isolated from Angelica decursiva as an inhibitor of cholinesterase and BACE1 (2017), Molecules, 22, 1604-1616 .
[Elsebai 2018] Elsebai, M.; Ghabbour, H.; Marzouk, A.; Salmas, R.; Orhan, I.; Senol, F. Amberboin and lipidiol X-ray crystalographic data, absolute configuration and inhibition of cholinesterase (2018), Phytochem. Lett., 27, 44-48 .